Mirtazapine
Mus musculus, Comparative Toxicogenomics Database, MeSH D000078785

Mirtazapine results in increased expression of mRNA:
- Atg7, Col1a1, Nppb, Tgfb1 (PMID 35066094)

Mirtazapine results in increased expression of protein:
- Becn1, Gpt, Sqstm1 (PMID 35066094)

Interactions in context:
- ABCB1 protein results in increased export of Mirtazapine (PMID 14550684)
- Mirtazapine inhibits the reaction [Thioacetamide results in increased expression of ACTA2 protein] (PMID 28623179)
- Ethanol promotes the reaction [Mirtazapine results in increased expression of ATG7 mRNA] (PMID 35066094)
- Mirtazapine inhibits the reaction [phenylhydrazine results in increased expression of BAX mRNA] (PMID 38740240)
- Mirtazapine promotes the reaction [Quercetin inhibits the reaction [phenylhydrazine results in increased expression of BAX mRNA]] (PMID 38740240)
- Quercetin promotes the reaction [Mirtazapine inhibits the reaction [phenylhydrazine results in increased expression of BAX mRNA]] (PMID 38740240)
- Mirtazapine inhibits the reaction [phenylhydrazine results in decreased expression of BCL2 mRNA] (PMID 38740240)
- Mirtazapine promotes the reaction [Quercetin inhibits the reaction [phenylhydrazine results in decreased expression of BCL2 mRNA]] (PMID 38740240)
- Quercetin promotes the reaction [Mirtazapine inhibits the reaction [phenylhydrazine results in decreased expression of BCL2 mRNA]] (PMID 38740240)
- Ethanol promotes the reaction [Mirtazapine results in increased expression of BECN1 protein] (PMID 35066094)
- Mirtazapine inhibits the reaction [phenylhydrazine results in increased expression of CASP3 mRNA] (PMID 38740240)
- Mirtazapine promotes the reaction [Quercetin inhibits the reaction [phenylhydrazine results in increased expression of CASP3 mRNA]] (PMID 38740240)
- Quercetin promotes the reaction [Mirtazapine inhibits the reaction [phenylhydrazine results in increased expression of CASP3 mRNA]] (PMID 38740240)
- Ethanol promotes the reaction [Mirtazapine results in increased expression of COL1A1 mRNA] (PMID 35066094)
- Mirtazapine inhibits the reaction [phenylhydrazine results in decreased expression of FSHB protein] (PMID 38740240)
- Mirtazapine promotes the reaction [Quercetin inhibits the reaction [phenylhydrazine results in decreased expression of FSHB protein]] (PMID 38740240)
- Quercetin promotes the reaction [Mirtazapine inhibits the reaction [phenylhydrazine results in decreased expression of FSHB protein]] (PMID 38740240)
- Ethanol promotes the reaction [Mirtazapine results in increased expression of GPT protein] (PMID 35066094)
- Mirtazapine affects the activity of [KCNJ3 mRNA co-treated with KCNJ5 mRNA] (PMID 22164246)
- Mirtazapine affects the activity of [KCNJ3 mRNA co-treated with KCNJ6 mRNA] (PMID 22164246)
- Mirtazapine inhibits the reaction [phenylhydrazine results in decreased expression of LHB protein] (PMID 38740240)
- Quercetin promotes the reaction [Mirtazapine inhibits the reaction [phenylhydrazine results in decreased expression of LHB protein]] (PMID 38740240)
- Mirtazapine inhibits the reaction [Thioacetamide results in increased expression of NOX1 protein] (PMID 28623179)
- Ethanol promotes the reaction [Mirtazapine results in increased expression of NPPB mRNA] (PMID 35066094)
- Mirtazapine inhibits the reaction [Thioacetamide results in increased expression of SMAD3 protein modified form] (PMID 28623179)
- Ethanol promotes the reaction [Mirtazapine results in increased expression of SQSTM1 protein] (PMID 35066094)
- Ethanol promotes the reaction [Mirtazapine results in increased expression of TGFB1 mRNA] (PMID 35066094)
- Mirtazapine inhibits the reaction [Thioacetamide results in increased expression of TGFB1 protein] (PMID 28623179)

Effects on cell and tissue processes:
- Mirtazapine inhibits the reaction [Thioacetamide results in increased activation of protein kinase C activity], in Liver (PMID 28623179)
- Mirtazapine inhibits the reaction [phenylhydrazine results in decreased cellular metabolic process], in Epididymis, Spermatozoa (PMID 38740240)
- Mirtazapine promotes the reaction [Quercetin inhibits the reaction [phenylhydrazine results in decreased cellular metabolic process]], in Epididymis, Spermatozoa (PMID 38740240)
- Quercetin promotes the reaction [Mirtazapine inhibits the reaction [phenylhydrazine results in decreased cellular metabolic process]], in Epididymis, Spermatozoa (PMID 38740240)
- Mirtazapine inhibits the reaction [[phenylhydrazine results in increased detection of oxidative stress] which results in increased abundance of Malondialdehyde], in Testis (PMID 38740240)
- Mirtazapine promotes the reaction [Quercetin inhibits the reaction [[phenylhydrazine results in increased detection of oxidative stress] which results in increased abundance of Malondialdehyde]], in Testis (PMID 38740240)
- Quercetin promotes the reaction [Mirtazapine inhibits the reaction [[phenylhydrazine results in increased detection of oxidative stress] which results in increased abundance of Malondialdehyde]], in Testis (PMID 38740240)
- Mirtazapine inhibits the reaction [phenylhydrazine results in increased DNA duplex unwinding], in Epididymis, Spermatozoa (PMID 38740240)
- Mirtazapine promotes the reaction [Quercetin inhibits the reaction [phenylhydrazine results in increased DNA duplex unwinding]], in Epididymis, Spermatozoa (PMID 38740240)
- Quercetin promotes the reaction [Mirtazapine inhibits the reaction [phenylhydrazine results in increased DNA duplex unwinding]], in Epididymis, Spermatozoa (PMID 38740240)
- Mirtazapine inhibits the reaction [Thioacetamide affects glutathione metabolic process], in Liver (PMID 28623179)
- Mirtazapine inhibits the reaction [[Thioacetamide affects glutathione metabolic process] which results in decreased abundance of Glutathione], in Liver (PMID 28623179)
- Mirtazapine inhibits the reaction [Thioacetamide results in increased lipid oxidation], in Liver (PMID 28623179)
- Mirtazapine inhibits the reaction [[Thioacetamide results in increased lipid oxidation] which results in increased abundance of Thiobarbituric Acid Reactive Substances], in Liver (PMID 28623179)
- Ethanol promotes the reaction [Mirtazapine results in decreased mitochondrion organization], in Heart, Mitochondria (PMID 35066094)
- Mirtazapine results in decreased mitochondrion organization, in Heart, Mitochondria (PMID 35066094)
- Mirtazapine inhibits the reaction [Thioacetamide results in increased positive regulation of collagen biosynthetic process], in Liver (PMID 28623179)
- Mirtazapine inhibits the reaction [Thioacetamide results in increased positive regulation of ERK1 and ERK2 cascade], in Liver (PMID 28623179)
- Mirtazapine inhibits the reaction [Thioacetamide results in increased positive regulation of serotonin biosynthetic process], in Liver (PMID 28623179)
- Mirtazapine inhibits the reaction [phenylhydrazine results in decreased spermatogenesis], in Epididymis, Spermatozoa (PMID 38740240)
- Mirtazapine promotes the reaction [Quercetin inhibits the reaction [phenylhydrazine results in decreased spermatogenesis]], in Epididymis, Spermatozoa (PMID 38740240)
- Quercetin promotes the reaction [Mirtazapine inhibits the reaction [phenylhydrazine results in decreased spermatogenesis]], in Epididymis, Spermatozoa (PMID 38740240)
- Mirtazapine inhibits the reaction [phenylhydrazine results in decreased sperm motility], in Epididymis (PMID 38740240)
- Mirtazapine promotes the reaction [Quercetin inhibits the reaction [phenylhydrazine results in decreased sperm motility]], in Epididymis (PMID 38740240)
- Quercetin promotes the reaction [Mirtazapine inhibits the reaction [phenylhydrazine results in decreased sperm motility]], in Epididymis (PMID 38740240)
- Mirtazapine inhibits the reaction [[phenylhydrazine affects testosterone biosynthetic process] which results in decreased abundance of Testosterone], in Serum (PMID 38740240)
- Mirtazapine promotes the reaction [Quercetin inhibits the reaction [[phenylhydrazine affects testosterone biosynthetic process] which results in decreased abundance of Testosterone]], in Serum (PMID 38740240)
- Quercetin promotes the reaction [Mirtazapine inhibits the reaction [[phenylhydrazine affects testosterone biosynthetic process] which results in decreased abundance of Testosterone]], in Serum (PMID 38740240)
